EC 2.1.1.387: 5-dehydro-6-demethoxy-6-hydroxyfumagillol O-methyltransferase

Class: Transferases (EC 2.-.-.-) > Transferring one-carbon groups (EC 2.1.-.-) > Methyltransferases (EC 2.1.1.-)
Reaction catalysed:
- 5-dehydro-6-demethoxy-6-hydroxyfumagillol + S-adenosyl-L-methionine = 5-dehydrofumagillol + S-adenosyl-L-homocysteine + H(+)
Rhea reactions: 5-dehydro-6-demethoxy-6-hydroxyfumagillol + S-adenosyl-L-methionine = 5-dehydrofumagillol + S-adenosyl-L-homocysteine + H(+) (RHEA:74711)
Comments:
- The enzyme, characterized from the mold Aspergillus fumigatus, participates in the biosynthesis of the meroterpenoid fumagillin.
Pathways recorded on its proteins:
- Secondary metabolite biosynthesis; terpenoid biosynthesis (1)

Swiss-Prot proteins (1 in 1 organisms):
- Aspergillus fumigatus (strain ATCC MYA-4609 / CBS 101355 / FGSC A1100 / Af293) (Neosartorya fumigata): af390-400 (A0A067Z9B6)
